oryzalide A biosynthesis

Organisms with evidence: Oryza sativa, Oryza sativa Indica Group
Source: MetaCyc

Reaction steps:
1. (-)-ent-copalyl diphosphate => diphosphate + ent-isokaurene (EC 4.2.3.103; RXN-12593)
   enzyme: ent-isokaurene synthase [Oryza sativa], encoded by KSL6 (Os02g0571800), KSL5i (OsI_007599)
2. ent-isokaurene + oxygen + NADPH + H+ => ent-isokauren-2α-ol + H2O + NADP+ (EC 1.14.13.-; RXN-18940)
   no enzyme is linked to this step in the database
3. ent-isokauren-2α-ol => oryzalide A (RXN-15428)
   no enzyme is linked to this step in the database

Genes (2): KSL6, KSL5i

Identifier: PWY-7481
Pathway class: Diterpenoid Biosynthesis; Terpenoid Phytoalexin Biosynthesis
Linked pathways: (-)-ent-copalyl diphosphate -> diterpene phytoalexins precursors biosynthesis
Expected taxonomic range: Poaceae; Magnoliopsida
Expected taxonomic range: Poaceae; Magnoliopsida
